Reaction: 2-Aminobenzoyl-RKVVNVS (MNXM165837) + TGKAPEA-3-nitrotyrosine (MNXM169226) = 2-Aminobenzoyl-RKVVNVSTGKAPEA-3-nitrotyrosine (MNXM165838) + H2O (WATER)
Not balanced or not checked.

The same reaction in each source database:
- SABIO-RK: H2O + 2-Aminobenzoyl-RKVVNVSTGKAPEA-3-nitrotyrosine = TGKAPEA-3-nitrotyrosine + 2-Aminobenzoyl-RKVVNVS

Names: cathepsin L; cruzipain
EC numbers: 3.4.22.15 (cathepsin L); 3.4.22.51 (cruzipain)
Source identifiers: SABIO-RK 12852
MetaNetX MNXR131542
